Lipid IV(A) biosynthesis in Polynucleobacter asymbioticus (strain DSM 18221 / CIP 109841 / QLW-P1DMWA-1) (Polynucleobacter necessarius subsp. asymbioticus)

Class: Glycolipid biosynthesis

Sub-pathway: lipid IV(A) from (3R)-3-hydroxytetradecanoyl-[acyl-carrier-protein] and UDP-N-acetyl-alpha-D-glucosamine
Step 1 of 6: Acyl-[acyl-carrier-protein]--UDP-N-acetylglucosamine O-acyltransferase, gene lpxA (Pnuc_1439), UniProt A4SYT9, EC 2.3.1.129
  a (3R)-hydroxyacyl-[ACP] + UDP-N-acetyl-alpha-D-glucosamine = a UDP-3-O-[(3R)-3-hydroxyacyl]-N-acetyl-alpha-D-glucosamine + holo-[ACP] [RHEA:67812]
  Location: Cytoplasm
  Function: Involved in the biosynthesis of lipid A, a phosphorylated glycolipid that anchors the lipopolysaccharide to the outer membrane of the cell.
  Evidence for the pathway: by sequence model
Step 2 of 6: UDP-3-O-acyl-N-acetylglucosamine deacetylase, gene lpxC (Pnuc_0174), UniProt A4SV81, EC 3.5.1.108
  a UDP-3-O-[(3R)-3-hydroxyacyl]-N-acetyl-alpha-D-glucosamine + H2O = a UDP-3-O-[(3R)-3-hydroxyacyl]-alpha-D-glucosamine + acetate [RHEA:67816]
  Cofactors: Zn(2+)
  Evidence for the pathway: by sequence model
Step 6 of 6: Tetraacyldisaccharide 4'-kinase, gene lpxK (Pnuc_0284), UniProt A4SVJ1, EC 2.7.1.130
  a lipid A disaccharide + ATP = a lipid IVA + ADP + H(+) [RHEA:67840]
  Function: Transfers the gamma-phosphate of ATP to the 4'-position of a tetraacyldisaccharide 1-phosphate intermediate (termed DS-1-P) to form tetraacyldisaccharide 1,4'-bis-phosphate (lipid IVA).
  Evidence for the pathway: by sequence model
